Enzyme: [glutamine synthetase]-adenylyl-L-tyrosine phosphorylase
EC 2.7.7.89
Class: Transferases > Transferring phosphorus-containing groups > Nucleotidyltransferases
Systematic name: [glutamine synthetase]-O4-(5'-adenylyl)-L-tyrosine:phosphate adenylyltransferase
Also called: adenylyl-[glutamine---synthetase]-deadenylase; [L-glutamate:ammonia ligase (ADP-forming)]-O4-(5'-adenylyl)-L-tyrosine:phosphate adenylyltransferase; [glutamate---ammonia ligase]-adenylyl-L-tyrosine phosphorylase

[Reaction]
* [glutamine synthetase]-O4-(5'-adenylyl)-L-tyrosine + phosphate = [glutamine synthetase]-L-tyrosine + ADP

[Reactions in KEGG]
* Adenylyl-[L-glutamate:ammonia ligase (ADP-forming)] + Orthophosphate <=> ADP + [L-Glutamate:ammonia ligase (ADP-forming)] (R03474)

[Substrates]
* [glutamine synthetase]-O4-(5'-adenylyl)-L-tyrosine; phosphate

[Products]
* [glutamine synthetase]-L-tyrosine; ADP

[Comment]
* This bacterial enzyme removes an adenylyl group from a modified tyrosine residue of EC 6.3.1.2, glutamine synthetase. The enzyme is bifunctional, and also performs the adenylation of this residue (cf. EC 2.7.7.42, [glutamine synthetase] adenylyltransferase) [3,5]. The two activities are present on separate domains.

[Orthologs]
* [glutamine synthetase] adenylyltransferase / [glutamine synthetase]-adenylyl-L-tyrosine phosphorylase (glnE, K00982): E. coli glnE

[History]
* EC 2.7.7.89 created 1972 as EC 3.1.4.15, transferred 2015 to EC 2.7.7.89, modified 2016
